L-arginine–NO biosynthetic pathway regulates key vasculogenic and angiogenic factors in pregnancy
Perspective: L-arginine and L-citrulline Supplementation in Pregnancy: A Potential Strategy to Improve Birth Outcomes in Low-Resource Settings. Andrea M Weckman, et al. Adv Nutr. 2019 Sep;10(5):765-777. PMC6743852, FIGURE 1

The L-arginine–NO biosynthetic pathway regulates key vasculogenic and angiogenic factors in pregnancy. Demand for L-arginine is increased during pregnancy to support the rapidly growing placenta and fetus. L-arginine is acquired in protein-rich foods, which are often lacking in diets in low-resource settings. Therefore, reduced dietary intake, in combination with increased demand in pregnancy, may place pregnant women at risk of arginine deficiency and reduced bioavailable NO. L-arginine is converted to NO via NOS enzymes. L-citrulline, which is also acquired through dietary intake, is produced as a by-product of NO synthesis from L-arginine, and can be recycled in a feedback loop to generate more arginine. Several enzymes and competitive inhibitors such as arginase, ADMA, and SDMA influence the equilibrium of arginine use between metabolic pathways and affect the bioavailability of NO. ADMA competitively inhibits NOS, whereas SDMA can inhibit the cellular uptake of L-arginine, directly and indirectly preventing L-arginine conversion to NO. The enzyme DDAH degrades methylarginines, including ADMA. At the placental trophoblast, NO interacts with critical mediators of angiogenesis (PlGF, VEGF, the angiopoietins). The induction of angiogenesis by angiopoietin and VEGF proteins is dependent on downstream activation of eNOS and production of NO from L-arginine. NO signaling also acts in a positive feedback loop to increase endothelial amounts of VEGF and Ang-1. Furthermore, NO reduces inflammation-mediated endothelial activation by reducing expression of vascular adhesion molecules and proinflammatory cytokines. ADMA, asymmetric dimethylarginine; Ang-1/-2, angiopoietin-1 and -2; DDAH-1, dimethylarginine dimethylaminohydrolase-1; eNOS, endothelial nitric oxide synthase; NOS, nitric oxide synthase; PlGF, placental growth factor; SDMA, symmetric dimethylarginine; sFlt-1, soluble fms-like tyrosine kinase-1; Tie-2, tunica interna endothelial cell kinase 2; VEGF, vascular endothelial growth factor.
